Organism: Homo sapiens
Category: Metabolite Pathway / Metabolic

## Summary
Treosulfan is a drug that is not metabolized by the human body as determined by current research and biotransformer analysis. Treosulfan passes through the liver and is then excreted from the body mainly through the kidney.

## Proteins
Solute carrier organic anion transporter family member 1B1 (SLCO1B1, Q9Y6L6)

## Compounds and other labels in the diagram
Liver; Treosulfan

## References
PMID 29126136, PMID 10358072, PMID 10601278, PMID 10644574

Pathway: Treosulfan Drug Metabolism (SMP0130665, PW132333)